Data on one enzyme class from the literature (BRENDA) (part 3 of 5)
Reaction: UDP-glucose + an N-acylsphingosine = UDP + a D-glucosyl-N-acylsphingosine

Inhibitors (-) (continued):
- N-[(1R,2R)-1-(2,3-dihydro-1,4-benzodioxin-6-yl)-3-[(2S,3R,4S)-3,4-dihydroxy-2-(hydroxymethyl)pyrrolidin-1-yl]-1-hydroxypropan-2-yl]-2-(4-methoxyphenoxy)acetamide; Homo sapiens [van den Berg 2015]
- N-[(1R,2R)-1-(2,3-dihydro-1,4-benzodioxin-6-yl)-3-[(2S,3R,4S)-3,4-dihydroxy-2-(hydroxymethyl)pyrrolidin-1-yl]-1-hydroxypropan-2-yl]-5-(adamantylmethoxy)pentanamide; Homo sapiens [van den Berg 2015]
- N-[(1R,2R)-1-(2,3-dihydro-1,4-benzodioxin-6-yl)-3-[(2S,3R,4S)-3,4-dihydroxy-2-(hydroxymethyl)pyrrolidin-1-yl]-1-hydroxypropan-2-yl]nonanamide; Homo sapiens [van den Berg 2015]
- N-[(1R,2R)-1-(2,3-dihydro-1,4-benzodioxin-6-yl)-3-[(2S,3S,4S)-3,4-dihydroxy-2-(hydroxymethyl)pyrrolidin-1-yl]-1-hydroxypropan-2-yl]-2-(4-methoxyphenoxy)acetamide; Homo sapiens [van den Berg 2015]
- N-[(1R,2R)-1-(2,3-dihydro-1,4-benzodioxin-6-yl)-3-[(2S,3S,4S)-3,4-dihydroxy-2-(hydroxymethyl)pyrrolidin-1-yl]-1-hydroxypropan-2-yl]-5-(adamantylmethoxy)pentanamide; Homo sapiens [van den Berg 2015]
- N-[(1R,2R)-1-(2,3-dihydro-1,4-benzodioxin-6-yl)-3-[(2S,3S,4S)-3,4-dihydroxy-2-(hydroxymethyl)pyrrolidin-1-yl]-1-hydroxypropan-2-yl]nonanamide; Homo sapiens [van den Berg 2015]
- N-[5-(adamantan-1-yl-ethoxy)-pentyl]-L-ido-1-deoxynojirimycin; Mus musculus [Wennekes 2009]
- N-[5-(adamantan-1-yl-methoxy)-pentyl]-1-deoxynojirimycin; Homo sapiens, Mus musculus [Wennekes 2008, Wennekes 2009]
- N-[5-(adamantan-1-yl-methoxy)-pentyl]-L-ido-1-deoxynojirimycin; Mus musculus [Wennekes 2009]
- N-adamantanemethoxypentyldeoxynojirimycin; Homo sapiens [van den Berg 2015]
- N-adamantyl-6-[(2R,3R,4R,5S)-3,4,5-trihydroxy-2-(hydroxymethyl)piperidin-1-yl]hexanamide; Homo sapiens [Ghisaidoobe 2014]
- N-adamantyl-6-[(2S,3R,4R,5S)-3,4,5-trihydroxy-2-(hydroxymethyl)piperidin-1-yl]hexanamide; Homo sapiens [Ghisaidoobe 2014]
- N-butyl 1-deoxynojirimycin; Homo sapiens [Boucheron 2005]
- N-butyl-1-deoxynojirimycin; Mus musculus [Faugeroux 2006]
- N-butyl-2,4-di-O-butyl-1,5-dideoxy-1,5-imino-D-glucitol (1 mM, 29% inhibition); Homo sapiens [Boucheron 2005]
- N-butyldeoxynojirimycin; Homo sapiens, Mus musculus, Canis lupus familiaris [Ichikawa 1998, Shayman 2000]
- N-butyldeoxynojirimycin (i.e. miglustat or Zavesca); Homo sapiens [van den Berg 2015]
- N-butyldeoxynojirimycin (nonspecific inhibitor); Homo sapiens [Shayman 2000]
- N-ethylmaleimide (attacks Cys207); Rattus norvegicus [Marks 2001]
- N-octyl-2-O-octyl-1,5-dideoxy-1,5-imino-D-glucitol; Homo sapiens [Boucheron 2005]
- N-octyl-4-O-octyl-1,5-dideoxy-1,5-imino-D-glucitol; Homo sapiens [Boucheron 2005]
- octyl glucoside (high concentration); Sus scrofa [Durieux 1990]
- octyl thioglucoside; Sus scrofa [Durieux 1990]
- Phospholipase A (treatment of microsomes results in loss of enzyme activity); Rattus norvegicus [Shah 1973]
- Phospholipase C (treatment of microsomes results in loss of enzyme activity); Rattus norvegicus [Shah 1973]
- PP55B (i.e. isopropylidene derivative of 5'-O-[[(2-decanoylamino-3-phenylpropylloxycarbonyl)amino]sulfonyl]uridine, 21% inhibition at 0.2 mM); Mus musculus [Paul 1993]
- threo-1-phenyl-2-decanoyl-amino-3-morpholino-1-propanol (inhibition at 0.005 mM); Homo sapiens [Haynes 2012]
- Tris (58% loss of activity at 0.2 M); Homo sapiens [Shayman 2000]
- Tris (at high concentration); Mus musculus [Shukla 1990]
- Triton X-100; Sus scrofa [Coste 1985]
- Triton X-100 (high concentration); Sus scrofa [Durieux 1990]
- Trypsin; Rattus norvegicus [Marks 1999]
- Zn2+; Mus musculus, Rattus norvegicus, Homo sapiens [Shukla 1990, Matsuo 1992, Shayman 2000]
- Zwittergent 3-12 (complete inhibition); Sus scrofa [Durieux 1990]

Ki:
- 0.0045 mM for ethyl-2-amino-6-bromo-4-(1-cyano-2-ethoxy-2-oxoethyl)-4H-chromene-3-carboxylate (pH 7.5, 30°C); Homo sapiens [Niino 2013]

IC50:
- 0.0000025 mM for (2S,3R,4R,5S)-1-[5-[(2-fluoro[1,1'-biphenyl]-4-yl)methoxy]pentyl]-2-(hydroxymethyl)piperidine-3,4,5-triol (pH and temperature not specified in the publication); Homo sapiens [Ghisaidoobe 2014]
- 0.000003 mM for (2R,3R,4R,5S)-1-[5-[(4,8-dihydropyren-1-yl)methoxy]pentyl]-2-(hydroxymethyl)piperidine-3,4,5-triol (pH and temperature not specified in the publication); Homo sapiens [Ghisaidoobe 2014]
- 0.000003 mM for (2R,3R,4R,5S)-1-[5-[(5,8-dihydronaphthalen-2-yl)methoxy]pentyl]-2-(hydroxymethyl)piperidine-3,4,5-triol (pH and temperature not specified in the publication); Homo sapiens [Ghisaidoobe 2014]
- 0.000003 mM for (2S,3R,4R,5S)-1-[5-[(4,8-dihydropyren-1-yl)methoxy]pentyl]-2-(hydroxymethyl)piperidine-3,4,5-triol (pH and temperature not specified in the publication); Homo sapiens [Ghisaidoobe 2014]
- 0.000003 mM for (2S,3R,4R,5S)-1-[5-[(5,8-dihydronaphthalen-2-yl)methoxy]pentyl]-2-(hydroxymethyl)piperidine-3,4,5-triol (pH and temperature not specified in the publication); Homo sapiens [Ghisaidoobe 2014]
- 0.000003 mM for (2S,3R,4R,5S)-2-(hydroxymethyl)-1-(5-[[2-(trifluoromethyl)[1,1'-biphenyl]-4-yl]methoxy]pentyl)piperidine-3,4,5-triol (pH and temperature not specified in the publication); Homo sapiens [Ghisaidoobe 2014]
- 0.000003 mM for (2S,3R,4R,5S)-2-(hydroxymethyl)-1-(5-[[3-(trifluoromethyl)[1,1'-biphenyl]-4-yl]methoxy]pentyl)piperidine-3,4,5-triol (pH and temperature not specified in the publication); Homo sapiens [Ghisaidoobe 2014]
- 0.000005 mM for (2S,3R,4R,5S)-1-[5-[(3-fluoro[1,1'-biphenyl]-4-yl)methoxy]pentyl]-2-(hydroxymethyl)piperidine-3,4,5-triol (pH and temperature not specified in the publication); Homo sapiens [Ghisaidoobe 2014]
- 0.000008 mM for (2S,3R,4R,5S)-1-[5-[([1,1'-biphenyl]-4-yl)methoxy]pentyl]-2-(hydroxymethyl)piperidine-3,4,5-triol (pH and temperature not specified in the publication); Homo sapiens [Ghisaidoobe 2014]
- 0.000015 mM for (2S,3R,4R,5S)-1-[5-[([1,1'-biphenyl]-4-yl)methoxy]-4,4-difluoropentyl]-2-(hydroxymethyl)piperidine-3,4,5-triol (pH and temperature not specified in the publication); Homo sapiens [Ghisaidoobe 2014]
- 0.00002 mM for (2R,3R,4R,5S)-1-(5-[[3',5'-bis(trifluoromethyl)[1,1'-biphenyl]-4-yl]methoxy]pentyl)-2-(hydroxymethyl)piperidine-3,4,5-triol (pH and temperature not specified in the publication); Homo sapiens [Ghisaidoobe 2014]
- 0.00002 mM for (2R,3R,4R,5S)-2-(hydroxymethyl)-1-(5-[[4'-(trifluoromethyl)[1,1'-biphenyl]-4-yl]methoxy]pentyl)piperidine-3,4,5-triol (pH and temperature not specified in the publication); Homo sapiens [Ghisaidoobe 2014]
- 0.00002 mM for (2S,3R,4R,5S)-1-[5-[([1,1'-biphenyl]-4-yl)methoxy]-2,2-difluoropentyl]-2-(hydroxymethyl)piperidine-3,4,5-triol (pH and temperature not specified in the publication); Homo sapiens [Ghisaidoobe 2014]
- 0.000024 mM for Genz-112638; Mus musculus [McEachern 2007]
- 0.000025 mM for (2R,3R,4R,5S)-1-(5-[[4-(2H-1,3-benzodioxol-5-yl)phenyl]methoxy]pentyl)-2-(hydroxymethyl)piperidine-3,4,5-triol (pH and temperature not specified in the publication); Homo sapiens [Ghisaidoobe 2014]
- 0.000025 mM for (2R,3R,4R,5S)-1-[5-[(2-fluoro[1,1'-biphenyl]-4-yl)methoxy]pentyl]-2-(hydroxymethyl)piperidine-3,4,5-triol (pH and temperature not specified in the publication); Homo sapiens [Ghisaidoobe 2014]
- 0.000025 mM for (2R,3R,4R,5S)-1-[5-[(3'-fluoro[1,1'-biphenyl]-4-yl)methoxy]pentyl]-2-(hydroxymethyl)piperidine-3,4,5-triol (pH and temperature not specified in the publication); Homo sapiens [Ghisaidoobe 2014]
- 0.000025 mM for (2R,3R,4R,5S)-1-[5-[(3-fluoro[1,1'-biphenyl]-4-yl)methoxy]pentyl]-2-(hydroxymethyl)piperidine-3,4,5-triol (pH and temperature not specified in the publication); Homo sapiens [Ghisaidoobe 2014]
- 0.000025 mM for (2R,3R,4R,5S)-1-[5-[(4'-chloro[1,1'-biphenyl]-4-yl)methoxy]pentyl]-2-(hydroxymethyl)piperidine-3,4,5-triol (pH and temperature not specified in the publication); Homo sapiens [Ghisaidoobe 2014]
- 0.000025 mM for (2R,3R,4R,5S)-1-[5-[(4'-fluoro[1,1'-biphenyl]-4-yl)methoxy]pentyl]-2-(hydroxymethyl)piperidine-3,4,5-triol (pH and temperature not specified in the publication); Homo sapiens [Ghisaidoobe 2014]
- 0.000025 mM for (2R,3R,4R,5S)-2-(hydroxymethyl)-1-(5-[[2-(trifluoromethyl)[1,1'-biphenyl]-4-yl]methoxy]pentyl)piperidine-3,4,5-triol (pH and temperature not specified in the publication); Homo sapiens [Ghisaidoobe 2014]
- 0.000025 mM for (2R,3R,4R,5S)-2-(hydroxymethyl)-1-(5-[[3-(trifluoromethyl)[1,1'-biphenyl]-4-yl]methoxy]pentyl)piperidine-3,4,5-triol (pH and temperature not specified in the publication); Homo sapiens [Ghisaidoobe 2014]
- 0.000025 mM for (2R,3R,4R,5S)-2-(hydroxymethyl)-1-(5-[[4-(2,3,4,5-tetrahydro-1,6-benzodioxocin-8-yl)phenyl]methoxy]pentyl)piperidine-3,4,5-triol (pH and temperature not specified in the publication); Homo sapiens [Ghisaidoobe 2014]
- 0.000025 mM for (2R,3R,4R,5S)-2-(hydroxymethyl)-1-[5-[(2'-methyl[1,1'-biphenyl]-4-yl)methoxy]pentyl]piperidine-3,4,5-triol (pH and temperature not specified in the publication); Homo sapiens [Ghisaidoobe 2014]
- 0.000025 mM for (2R,3R,4R,5S)-2-(hydroxymethyl)-1-[5-[(4'-methoxy[1,1'-biphenyl]-4-yl)methoxy]pentyl]piperidine-3,4,5-triol (pH and temperature not specified in the publication); Homo sapiens [Ghisaidoobe 2014]
- 0.000025 mM for (2S,3R,4R,5S)-1-[5-[([1,1'-biphenyl]-2-yl)methoxy]pentyl]-2-(hydroxymethyl)piperidine-3,4,5-triol (pH and temperature not specified in the publication); Homo sapiens [Ghisaidoobe 2014]
- 0.00003 mM for (2S,3R,4R,5S)-1-[5-[(1R)-1-([1,1'-biphenyl]-4-yl)ethoxy]pentyl]-2-(hydroxymethyl)piperidine-3,4,5-triol (pH and temperature not specified in the publication); Homo sapiens [Ghisaidoobe 2014]
- 0.00004 mM for (2R,3R,4R,5S)-1-(5-[[4-(2,3-dihydro-1,4-benzodioxin-6-yl)phenyl]methoxy]pentyl)-2-(hydroxymethyl)piperidine-3,4,5-triol (pH and temperature not specified in the publication); Homo sapiens [Ghisaidoobe 2014]
- 0.00004 mM for (2S,3R,4R,5S)-1-[5-[(1S)-1-([1,1'-biphenyl]-4-yl)ethoxy]pentyl]-2-(hydroxymethyl)piperidine-3,4,5-triol (pH and temperature not specified in the publication); Homo sapiens [Ghisaidoobe 2014]
- 0.00005 mM for (2R,3R,4R,5S)-1-[5-[([1,1'-biphenyl]-2-yl)methoxy]pentyl]-2-(hydroxymethyl)piperidine-3,4,5-triol (pH and temperature not specified in the publication); Homo sapiens [Ghisaidoobe 2014]
- 0.00005 mM for (2R,3R,4R,5S)-1-[5-[([1,1'-biphenyl]-4-yl)methoxy]pentyl]-2-(hydroxymethyl)piperidine-3,4,5-triol (pH and temperature not specified in the publication); Homo sapiens [Ghisaidoobe 2014]
- 0.00005 mM for (2R,3R,4R,5S)-2-(hydroxymethyl)-1-[5-[(2'-methoxy[1,1'-biphenyl]-4-yl)methoxy]pentyl]piperidine-3,4,5-triol (pH and temperature not specified in the publication); Homo sapiens [Ghisaidoobe 2014]
- 0.00005 mM for 4'-[([5-[(2R,3R,4R,5S)-3,4,5-trihydroxy-2-(hydroxymethyl)piperidin-1-yl]pentyl]oxy)methyl][1,1'-biphenyl]-3-carbonitrile (pH and temperature not specified in the publication); Homo sapiens [Ghisaidoobe 2014]
- 0.00005 mM for N-[(1R,2R)-1-(2,3-dihydro-1,4-benzodioxin-6-yl)-1-hydroxy-3-(pyrrolidin-1-yl)propan-2-yl]-2-(4-methoxyphenoxy)acetamide (pH 5.2, 37°C); Homo sapiens [van den Berg 2015]
- 0.00006 mM for (2R,3R,4R,5S)-1-[5-[(1R)-1-([1,1'-biphenyl]-4-yl)ethoxy]pentyl]-2-(hydroxymethyl)piperidine-3,4,5-triol (pH and temperature not specified in the publication); Homo sapiens [Ghisaidoobe 2014]
- 0.00006 mM for (2R,3R,4R,5S)-1-[5-[([1,1'-biphenyl]-4-yl)methoxy]-4,4-difluoropentyl]-2-(hydroxymethyl)piperidine-3,4,5-triol (pH and temperature not specified in the publication); Homo sapiens [Ghisaidoobe 2014]
- 0.00007 mM for (2R,3R,4R,5S)-1-[5-[(1S)-1-([1,1'-biphenyl]-4-yl)ethoxy]pentyl]-2-(hydroxymethyl)piperidine-3,4,5-triol (pH and temperature not specified in the publication); Homo sapiens [Ghisaidoobe 2014]
- 0.00007 mM for (2S,3R,4R,5S)-1-[5-(cyclohexylmethoxy)pentyl]-2-(hydroxymethyl)piperidine-3,4,5-triol (pH and temperature not specified in the publication); Homo sapiens [Ghisaidoobe 2014]
- 0.00007 mM for (2S,3R,4R,5S)-1-[5-[([1,1'-biphenyl]-3-yl)methoxy]pentyl]-2-(hydroxymethyl)piperidine-3,4,5-triol (pH and temperature not specified in the publication); Homo sapiens [Ghisaidoobe 2014]
- 0.000075 mM for (2R,3R,4R,5S)-1-[5-[(2'-fluoro[1,1'-biphenyl]-4-yl)methoxy]pentyl]-2-(hydroxymethyl)piperidine-3,4,5-triol (pH and temperature not specified in the publication); Homo sapiens [Ghisaidoobe 2014]
- 0.000075 mM for (2R,3R,4R,5S)-1-[5-[([1,1'-biphenyl]-3-yl)methoxy]pentyl]-2-(hydroxymethyl)piperidine-3,4,5-triol (pH and temperature not specified in the publication); Homo sapiens [Ghisaidoobe 2014]
- 0.00008 mM for (2S,3R,4R,5S)-2-(hydroxymethyl)-1-(6-adamantyloxyhexyl)piperidine-3,4,5-triol (pH and temperature not specified in the publication); Homo sapiens [Ghisaidoobe 2014]
- 0.0001 mM for (2R,3R,4R,5S)-2-(hydroxymethyl)-1-[5-[(3'-methyl[1,1'-biphenyl]-4-yl)methoxy]pentyl]piperidine-3,4,5-triol (pH and temperature not specified in the publication); Homo sapiens [Ghisaidoobe 2014]
- 0.0001 mM for (2R,3R,4R,5S)-2-(hydroxymethyl)-1-[5-[(4'-methyl[1,1'-biphenyl]-4-yl)methoxy]pentyl]piperidine-3,4,5-triol (pH and temperature not specified in the publication); Homo sapiens [Ghisaidoobe 2014]
- 0.0001 mM for (2S,3R,4R,5S)-2-(hydroxymethyl)-1-(5-(adamantylmethoxy)pentyl)piperidine-3,4,5-triol (pH and temperature not specified in the publication); Homo sapiens [Ghisaidoobe 2014]
- 0.0001 mM for N-[(1R,2R)-1-(2,3-dihydro-1,4-benzodioxin-6-yl)-1-hydroxy-3-(pyrrolidin-1-yl)propan-2-yl]-5(adamantylmethoxy)pentanamide (pH 5.2, 37°C); Homo sapiens [van den Berg 2015]
- 0.0001 mM for N-[(1R,2R)-1-(2,3-dihydro-1,4-benzodioxin-6-yl)-1-hydroxy-3-(pyrrolidin-1-yl)propan-2-yl]nonanamide (pH 5.2, 37°C); Homo sapiens [van den Berg 2015]
- 0.0001 mM for N-[5-(adamantan-1-yl-methoxy)-pentyl]-L-ido-1-deoxynojirimycin (in vivo inhibition of a cell culture); Mus musculus [Wennekes 2009]
- 0.00015 mM for (2R,3R,4R,5S)-1-(5-[[4-(2-fluoropyridin-4-yl)phenyl]methoxy]pentyl)-2-(hydroxymethyl)piperidine-3,4,5-triol (pH and temperature not specified in the publication); Homo sapiens [Ghisaidoobe 2014]
- 0.00015 mM for (2R,3R,4R,5S)-2-(hydroxymethyl)-1-[5-[(3'-methoxy[1,1'-biphenyl]-4-yl)methoxy]pentyl]piperidine-3,4,5-triol (pH and temperature not specified in the publication); Homo sapiens [Ghisaidoobe 2014]
- 0.00015 mM for 4'-[([5-[(2R,3R,4R,5S)-3,4,5-trihydroxy-2-(hydroxymethyl)piperidin-1-yl]pentyl]oxy)methyl][1,1'-biphenyl]-2-carbonitrile (pH and temperature not specified in the publication); Homo sapiens [Ghisaidoobe 2014]
- 0.00015 mM for 4'-[([5-[(2R,3R,4R,5S)-3,4,5-trihydroxy-2-(hydroxymethyl)piperidin-1-yl]pentyl]oxy)methyl][1,1'-biphenyl]-4-carbonitrile (pH and temperature not specified in the publication); Homo sapiens [Ghisaidoobe 2014]
- 0.0002 mM for (2R,3R,4R,5S)-2-(hydroxymethyl)-1-(5-(adamantylmethoxy)pentyl)piperidine-3,4,5-triol (pH and temperature not specified in the publication); Homo sapiens [Ghisaidoobe 2014]
- 0.0002 mM for (2R,3R,4R,5S)-2-(hydroxymethyl)-1-[5-[(5-phenylpyridin-2-yl)methoxy]pentyl]piperidine-3,4,5-triol (pH and temperature not specified in the publication); Homo sapiens [Ghisaidoobe 2014]
- 0.0002 mM for (2S,3R,4R,5S)-1-[5-(benzyloxy)pentyl]-2-(hydroxymethyl)piperidine-3,4,5-triol (pH and temperature not specified in the publication); Homo sapiens [Ghisaidoobe 2014]
- 0.0002 mM for N-[5-(adamantan-1-yl-methoxy)-pentyl]-1-deoxynojirimycin; Homo sapiens [Wennekes 2008]
- 0.0002 mM for N-[5-(adamantan-1-yl-methoxy)-pentyl]-1-deoxynojirimycin (in vivo inhibition of a cell culture); Mus musculus [Wennekes 2009]
- 0.0002 mM for N-adamantanemethoxypentyldeoxynojirimycin (pH 5.2, 37°C); Homo sapiens [van den Berg 2015]
- 0.00025 mM for (2S,3R,4R,5S)-2-(hydroxymethyl)-1-(6-(adamantylmethoxy)hexyl)piperidine-3,4,5-triol (pH and temperature not specified in the publication); Homo sapiens [Ghisaidoobe 2014]
- 0.0003 mM for (2R,3R,4R,5S)-2-(hydroxymethyl)-1-((adamantylmethoxy)hexyl)piperidine-3,4,5-triol (pH and temperature not specified in the publication); Homo sapiens [Ghisaidoobe 2014]
- 0.0003 mM for (2R,3R,4R,5S)-2-(hydroxymethyl)-1-(6-(adamantylhexyl)hexyl)piperidine-3,4,5-triol (pH and temperature not specified in the publication); Homo sapiens [Ghisaidoobe 2014]
- 0.0004 mM for N-adamantyl-6-[(2S,3R,4R,5S)-3,4,5-trihydroxy-2-(hydroxymethyl)piperidin-1-yl]hexanamide (pH and temperature not specified in the publication); Homo sapiens [Ghisaidoobe 2014]
- 0.0005 mM for (2R,3R,4R,5S)-1-[5-(cyclohexylmethoxy)pentyl]-2-(hydroxymethyl)piperidine-3,4,5-triol (pH and temperature not specified in the publication); Homo sapiens [Ghisaidoobe 2014]
- 0.0005 mM for N-[5-(adamantan-1-yl-methoxy)-pentyl]-1-deoxynojirimycin (in vitro inhibition of purified enzyme); Mus musculus [Wennekes 2009]
- 0.00075 mM for (2R,3R,4R,5S)-1-(5-[[4-(6-fluoropyridin-3-yl)phenyl]methoxy]pentyl)-2-(hydroxymethyl)piperidine-3,4,5-triol (pH and temperature not specified in the publication); Homo sapiens [Ghisaidoobe 2014]
- 0.00075 mM for (2R,3R,4R,5S)-1-[5-(benzyloxy)pentyl]-2-(hydroxymethyl)piperidine-3,4,5-triol (pH and temperature not specified in the publication); Homo sapiens [Ghisaidoobe 2014]
- 0.00075 mM for N-[(1R,2R)-1-(2,3-dihydro-1,4-benzodioxin-6-yl)-1-hydroxy-3-(morpholin-4-yl)propan-2-yl]-5-(adamantylmethoxy)pentanamide (pH 5.2, 37°C); Homo sapiens [van den Berg 2015]
- 0.0008 mM for N-[(1R,2R)-1-(2,3-dihydro-1,4-benzodioxin-6-yl)-1-hydroxy-3-(morpholin-4-yl)propan-2-yl]-2-(4-methoxyphenoxy)acetamide (pH 5.2, 37°C); Homo sapiens [van den Berg 2015]
- 0.0008 mM for N-[(1R,2R)-1-(2,3-dihydro-1,4-benzodioxin-6-yl)-1-hydroxy-3-(morpholin-4-yl)propan-2-yl]nonanamide (pH 5.2, 37°C); Homo sapiens [van den Berg 2015]
- 0.0008 mM for N-[(1R,2R)-1-(2,3-dihydro-1,4-benzodioxin-6-yl)-1-hydroxy-3-(piperidin-1-yl)propan-2-yl]-2-(4-methoxyphenoxy)acetamide (pH 5.2, 37°C); Homo sapiens [van den Berg 2015]
- 0.001 mM for (2R,3R,4R,5S)-1-[5-([(3R,10S,13S,17R)-10,13-dimethyl-17-[(2S)-7-methyloctan-2-yl]-2,3,4,7,8,9,10,11,12,13,14,15,16,17-tetradecahydro-1H-cyclopenta[a]phenanthren-3-yl]oxy)pentyl]-2-(hydroxymethyl)piperidine-3,4,5-triol (pH and temperature not specified in the publication); Homo sapiens [Ghisaidoobe 2014]
- 0.001 mM for (2S,3R,4R,5S)-1-[5-([(3R,10S,13S,17R)-10,13-dimethyl-17-[(2S)-7-methyloctan-2-yl]-2,3,4,7,8,9,10,11,12,13,14,15,16,17-tetradecahydro-1H-cyclopenta[a]phenanthren-3-yl]oxy)pentyl]-2-(hydroxymethyl)piperidine-3,4,5-trio (pH and temperature not specified in the publication); Homo sapiens [Ghisaidoobe 2014]
- 0.001 mM for N-[(1R,2R)-1-(2,3-dihydro-1,4-benzodioxin-6-yl)-1-hydroxy-3-(piperidin-1-yl)propan-2-yl]nonanamide (pH 5.2, 37°C); Homo sapiens [van den Berg 2015]
- 0.001 mM for N-[5-(adamantan-1-yl-ethoxy)-pentyl]-1-deoxynojirimycin (in vivo inhibition of a cell culture); Mus musculus [Wennekes 2009]
- 0.001 mM for N-[5-(adamantan-1-yl-ethoxy)-pentyl]-L-ido-1-deoxynojirimycin (in vivo inhibition of a cell culture); Mus musculus [Wennekes 2009]
- 0.001 mM for N-adamantyl-6-[(2R,3R,4R,5S)-3,4,5-trihydroxy-2-(hydroxymethyl)piperidin-1-yl]hexanamide (pH and temperature not specified in the publication); Homo sapiens [Ghisaidoobe 2014]
- 0.00125 mM for (2R,3R,4R,5S)-1-[5-[([1,1'-biphenyl]-4-yl)methoxy]-2,2-difluoropentyl]-2-(hydroxymethyl)piperidine-3,4,5-triol (pH and temperature not specified in the publication); Homo sapiens [Ghisaidoobe 2014]
- 0.0015 mM for N-[(1R,2R)-1-(2,3-dihydro-1,4-benzodioxin-6-yl)-1-hydroxy-3-(piperidin-1-yl)propan-2-yl]-5-(adamantylmethoxy)pentanamide (pH 5.2, 37°C); Homo sapiens [van den Berg 2015]
- 0.002 mM for (2R,3R,4R,5S)-2-(hydroxymethyl)-1-(5-[[4-(pyridin-3-yl)phenyl]methoxy]pentyl)piperidine-3,4,5-triol (pH and temperature not specified in the publication); Homo sapiens [Ghisaidoobe 2014]
- 0.002 mM for (2R,3R,4R,5S)-2-(hydroxymethyl)-1-(5-[[4-(pyridin-4-yl)phenyl]methoxy]pentyl)piperidine-3,4,5-triol (pH and temperature not specified in the publication); Homo sapiens [Ghisaidoobe 2014]
- 0.002 mM for (2R,3R,4R,5S)-2-(hydroxymethyl)-1-(5-[[4-(pyrimidin-5-yl)phenyl]methoxy]pentyl)piperidine-3,4,5-triol (pH and temperature not specified in the publication); Homo sapiens [Ghisaidoobe 2014]
- 0.0025 mM for (2S,3R,4R,5S)-2-(hydroxymethyl)-1-(5-[[(2E,6E)-3,7,10-trimethylundeca-2,6,9-trien-1-yl]oxy]pentyl)piperidine-3,4,5-triol (pH and temperature not specified in the publication); Homo sapiens [Ghisaidoobe 2014]
- 0.005 mM for N,N'-(5,5'-[adamantan-1,3-diylbis(methylene)]bis(oxy)-bis(pentane-5,1-diyl))-bis(L-ido-1-deoxynojirimycin) (in vivo inhibition of a cell culture); Mus musculus [Wennekes 2009]
- 0.005 mM for N-[5-(adamantan-1-yl-ethoxy)-pentyl]-1-deoxynojirimycin (in vitro inhibition of purified enzyme); Mus musculus [Wennekes 2009]
- 0.005 mM for N-[5-(adamantan-1-yl-ethoxy)-pentyl]-L-ido-1-deoxynojirimycin (in vitro inhibition of purified enzyme); Mus musculus [Wennekes 2009]
- 0.009 mM for (1S)-1-C-[5-(adamantan-1-yl-methoxy)-pentyl]-1-deoxynojirimycin; Homo sapiens [Wennekes 2008]
- 0.01 mM for N,N'-(5,5'-[2-(adamantan-1-yl)propane-1,3-diyl]bis-(oxy)bis(pentane-5,1-diyl))-bis(L-ido-1-deoxynojirimycin) (in vitro inhibition of purified enzyme); Mus musculus [Wennekes 2009]
- 0.01 mM for N,N'-(5,5'-[adamantan-1,3-diylbis(methylene)]bis(oxy)-bis(pentane-5,1-diyl))-bis(L-ido-1-deoxynojirimycin) (in vitro inhibition of purified enzyme); Mus musculus [Wennekes 2009]
- 0.01 mM for N-[(1R,2R)-1-(2,3-dihydro-1,4-benzodioxin-6-yl)-1-hydroxy-3-[(2R,3R,4R,5S)-3,4,5-trihydroxy-2-(hydroxymethyl)piperidin-1-yl]propan-2-yl]-2-(4-methoxyphenoxy)acetamide (pH 5.2, 37°C); Homo sapiens [van den Berg 2015]
- 0.01 mM for N-[(1R,2R)-1-(2,3-dihydro-1,4-benzodioxin-6-yl)-1-hydroxy-3-[(2R,3R,4R,5S)-3,4,5-trihydroxy-2-(hydroxymethyl)piperidin-1-yl]propan-2-yl]-5-(adamantylmethoxy)pentanamide (pH 5.2, 37°C); Homo sapiens [van den Berg 2015]
- 0.01 mM for N-[(1R,2R)-1-(2,3-dihydro-1,4-benzodioxin-6-yl)-1-hydroxy-3-[(2R,3R,4R,5S)-3,4,5-trihydroxy-2-(hydroxymethyl)piperidin-1-yl]propan-2-yl]nonanamide (pH 5.2, 37°C); Homo sapiens [van den Berg 2015]
- 0.01 mM for N-[(1R,2R)-1-(2,3-dihydro-1,4-benzodioxin-6-yl)-1-hydroxy-3-[(2R,3S,4R,5S)-3,4,5-trihydroxy-2-(hydroxymethyl)piperidin-1-yl]propan-2-yl]-2-(4-methoxyphenoxy)acetamide (pH 5.2, 37°C); Homo sapiens [van den Berg 2015]
- 0.01 mM for N-[(1R,2R)-1-(2,3-dihydro-1,4-benzodioxin-6-yl)-1-hydroxy-3-[(2R,3S,4R,5S)-3,4,5-trihydroxy-2-(hydroxymethyl)piperidin-1-yl]propan-2-yl]-5-(adamantylmethoxy)pentanamide (pH 5.2, 37°C); Homo sapiens [van den Berg 2015]
- 0.01 mM for N-[(1R,2R)-1-(2,3-dihydro-1,4-benzodioxin-6-yl)-1-hydroxy-3-[(2R,3S,4R,5S)-3,4,5-trihydroxy-2-(hydroxymethyl)piperidin-1-yl]propan-2-yl]nonanamide (pH 5.2, 37°C); Homo sapiens [van den Berg 2015]
- 0.01 mM for N-[(1R,2R)-1-(2,3-dihydro-1,4-benzodioxin-6-yl)-1-hydroxy-3-[(2S,3R,4R,5S)-3,4,5-trihydroxy-2-(hydroxymethyl)piperidin-1-yl]propan-2-yl]-2-(4-methoxyphenoxy)acetamide (pH 5.2, 37°C); Homo sapiens [van den Berg 2015]
- 0.01 mM for N-[(1R,2R)-1-(2,3-dihydro-1,4-benzodioxin-6-yl)-1-hydroxy-3-[(2S,3R,4R,5S)-3,4,5-trihydroxy-2-(hydroxymethyl)piperidin-1-yl]propan-2-yl]-5-(adamantylmethoxy)pentanamide (pH 5.2, 37°C); Homo sapiens [van den Berg 2015]
- 0.01 mM for N-[(1R,2R)-1-(2,3-dihydro-1,4-benzodioxin-6-yl)-1-hydroxy-3-[(2S,3R,4R,5S)-3,4,5-trihydroxy-2-(hydroxymethyl)piperidin-1-yl]propan-2-yl]nonanamide (pH 5.2, 37°C); Homo sapiens [van den Berg 2015]
- 0.01 mM for N-[(1R,2R)-1-(2,3-dihydro-1,4-benzodioxin-6-yl)-1-hydroxy-3-[(2S,3S,4R,5S)-3,4,5-trihydroxy-2-(hydroxymethyl)piperidin-1-yl]propan-2-yl]-2-(4-methoxyphenoxy)acetamide (pH 5.2, 37°C); Homo sapiens [van den Berg 2015]
- 0.01 mM for N-[(1R,2R)-1-(2,3-dihydro-1,4-benzodioxin-6-yl)-1-hydroxy-3-[(2S,3S,4R,5S)-3,4,5-trihydroxy-2-(hydroxymethyl)piperidin-1-yl]propan-2-yl]-5-(adamantylmethoxy)pentanamide (pH 5.2, 37°C); Homo sapiens [van den Berg 2015]
- 0.01 mM for N-[(1R,2R)-1-(2,3-dihydro-1,4-benzodioxin-6-yl)-1-hydroxy-3-[(2S,3S,4R,5S)-3,4,5-trihydroxy-2-(hydroxymethyl)piperidin-1-yl]propan-2-yl]nonanamide (pH 5.2, 37°C); Homo sapiens [van den Berg 2015]
- 0.01 mM for N-[(1R,2R)-1-(2,3-dihydro-1,4-benzodioxin-6-yl)-3-[(2R,3R,4R)-3,4-dihydroxy-2-(hydroxymethyl)pyrrolidin-1-yl]-1-hydroxypropan-2-yl]-2-(4-methoxyphenoxy)acetamide (pH 5.2, 37°C); Homo sapiens [van den Berg 2015]
- 0.01 mM for N-[(1R,2R)-1-(2,3-dihydro-1,4-benzodioxin-6-yl)-3-[(2R,3R,4R)-3,4-dihydroxy-2-(hydroxymethyl)pyrrolidin-1-yl]-1-hydroxypropan-2-yl]-5-(adamantylmethoxy)pentanamide (pH 5.2, 37°C); Homo sapiens [van den Berg 2015]
- 0.01 mM for N-[(1R,2R)-1-(2,3-dihydro-1,4-benzodioxin-6-yl)-3-[(2R,3R,4R)-3,4-dihydroxy-2-(hydroxymethyl)pyrrolidin-1-yl]-1-hydroxypropan-2-yl]nonanamide (pH 5.2, 37°C); Homo sapiens [van den Berg 2015]
- 0.01 mM for N-[(1R,2R)-1-(2,3-dihydro-1,4-benzodioxin-6-yl)-3-[(2R,3R,4S)-3,4-dihydroxy-2-(hydroxymethyl)pyrrolidin-1-yl]-1-hydroxypropan-2-yl]-2-(4-methoxyphenoxy)acetamide (pH 5.2, 37°C); Homo sapiens [van den Berg 2015]
- 0.01 mM for N-[(1R,2R)-1-(2,3-dihydro-1,4-benzodioxin-6-yl)-3-[(2R,3R,4S)-3,4-dihydroxy-2-(hydroxymethyl)pyrrolidin-1-yl]-1-hydroxypropan-2-yl]-5-(adamantylmethoxy)pentanamide (pH 5.2, 37°C); Homo sapiens [van den Berg 2015]
- 0.01 mM for N-[(1R,2R)-1-(2,3-dihydro-1,4-benzodioxin-6-yl)-3-[(2R,3R,4S)-3,4-dihydroxy-2-(hydroxymethyl)pyrrolidin-1-yl]-1-hydroxypropan-2-yl]nonanamide (pH 5.2, 37°C); Homo sapiens [van den Berg 2015]
- 0.01 mM for N-[(1R,2R)-1-(2,3-dihydro-1,4-benzodioxin-6-yl)-3-[(2R,3S,4R)-3,4-dihydroxy-2-(hydroxymethyl)pyrrolidin-1-yl]-1-hydroxypropan-2-yl]-2-(4-methoxyphenoxy)acetamide (pH 5.2, 37°C); Homo sapiens [van den Berg 2015]
- 0.01 mM for N-[(1R,2R)-1-(2,3-dihydro-1,4-benzodioxin-6-yl)-3-[(2R,3S,4R)-3,4-dihydroxy-2-(hydroxymethyl)pyrrolidin-1-yl]-1-hydroxypropan-2-yl]-5-(adamantylmethoxy)pentanamide (pH 5.2, 37°C); Homo sapiens [van den Berg 2015]
- 0.01 mM for N-[(1R,2R)-1-(2,3-dihydro-1,4-benzodioxin-6-yl)-3-[(2R,3S,4R)-3,4-dihydroxy-2-(hydroxymethyl)pyrrolidin-1-yl]-1-hydroxypropan-2-yl]nonanamide (pH 5.2, 37°C); Homo sapiens [van den Berg 2015]
- 0.01 mM for N-[(1R,2R)-1-(2,3-dihydro-1,4-benzodioxin-6-yl)-3-[(2R,3S,4S)-3,4-dihydroxy-2-(hydroxymethyl)pyrrolidin-1-yl]-1-hydroxypropan-2-yl]-2-(4-methoxyphenoxy)acetamide (pH 5.2, 37°C); Homo sapiens [van den Berg 2015]
- 0.01 mM for N-[(1R,2R)-1-(2,3-dihydro-1,4-benzodioxin-6-yl)-3-[(2R,3S,4S)-3,4-dihydroxy-2-(hydroxymethyl)pyrrolidin-1-yl]-1-hydroxypropan-2-yl]-5-(adamantylmethoxy)pentanamide (pH 5.2, 37°C); Homo sapiens [van den Berg 2015]
- 0.01 mM for N-[(1R,2R)-1-(2,3-dihydro-1,4-benzodioxin-6-yl)-3-[(2R,3S,4S)-3,4-dihydroxy-2-(hydroxymethyl)pyrrolidin-1-yl]-1-hydroxypropan-2-yl]nonanamide (pH 5.2, 37°C); Homo sapiens [van den Berg 2015]
- 0.01 mM for N-[(1R,2R)-1-(2,3-dihydro-1,4-benzodioxin-6-yl)-3-[(2S,3R,4S)-3,4-dihydroxy-2-(hydroxymethyl)pyrrolidin-1-yl]-1-hydroxypropan-2-yl]-2-(4-methoxyphenoxy)acetamide (pH 5.2, 37°C); Homo sapiens [van den Berg 2015]
- 0.01 mM for N-[(1R,2R)-1-(2,3-dihydro-1,4-benzodioxin-6-yl)-3-[(2S,3R,4S)-3,4-dihydroxy-2-(hydroxymethyl)pyrrolidin-1-yl]-1-hydroxypropan-2-yl]-5-(adamantylmethoxy)pentanamide (pH 5.2, 37°C); Homo sapiens [van den Berg 2015]
- 0.01 mM for N-[(1R,2R)-1-(2,3-dihydro-1,4-benzodioxin-6-yl)-3-[(2S,3R,4S)-3,4-dihydroxy-2-(hydroxymethyl)pyrrolidin-1-yl]-1-hydroxypropan-2-yl]nonanamide (pH 5.2, 37°C); Homo sapiens [van den Berg 2015]
- 0.01 mM for N-[(1R,2R)-1-(2,3-dihydro-1,4-benzodioxin-6-yl)-3-[(2S,3S,4S)-3,4-dihydroxy-2-(hydroxymethyl)pyrrolidin-1-yl]-1-hydroxypropan-2-yl]-2-(4-methoxyphenoxy)acetamide (pH 5.2, 37°C); Homo sapiens [van den Berg 2015]
- 0.01 mM for N-[(1R,2R)-1-(2,3-dihydro-1,4-benzodioxin-6-yl)-3-[(2S,3S,4S)-3,4-dihydroxy-2-(hydroxymethyl)pyrrolidin-1-yl]-1-hydroxypropan-2-yl]-5-(adamantylmethoxy)pentanamide (pH 5.2, 37°C); Homo sapiens [van den Berg 2015]
- 0.01 mM for N-[(1R,2R)-1-(2,3-dihydro-1,4-benzodioxin-6-yl)-3-[(2S,3S,4S)-3,4-dihydroxy-2-(hydroxymethyl)pyrrolidin-1-yl]-1-hydroxypropan-2-yl]nonanamide (pH 5.2, 37°C); Homo sapiens [van den Berg 2015]
- 0.02 mM for (2R,3R,4R,5S)-2-(hydroxymethyl)-1-(5-[[(2E,6E)-3,7,10-trimethylundeca-2,6,9-trien-1-yl]oxy]pentyl)piperidine-3,4,5-triol (above, pH and temperature not specified in the publication); Homo sapiens [Ghisaidoobe 2014]
- 0.02 mM for (2R,3R,4R,5S)-2-(hydroxymethyl)-1-(adamantylhept-6-en-1-yl)piperidine-3,4,5-triol (above, pH and temperature not specified in the publication); Homo sapiens [Ghisaidoobe 2014]
- 0.02 mM for (2R,3R,4R,5S)-2-(hydroxymethyl)-1-(adamantylhexyl)piperidine-3,4,5-triol (above, pH and temperature not specified in the publication); Homo sapiens [Ghisaidoobe 2014]
- 0.02 mM for (2R,3R,4R,5S)-2-(hydroxymethyl)-1-[5-[(phenanthren-9-yl)methoxy]pentyl]piperidine-3,4,5-triol (above, pH and temperature not specified in the publication); Homo sapiens [Ghisaidoobe 2014]
- 0.02 mM for (2S,3R,4R,5S)-2-(hydroxymethyl)-1-[(6Z)-7-adamantylhept-6-en-1-yl]piperidine-3,4,5-triol (above, pH and temperature not specified in the publication); Homo sapiens [Ghisaidoobe 2014]
- 0.02 mM for (2S,3R,4R,5S)-2-(hydroxymethyl)-1-[5-[(phenanthren-9-yl)methoxy]pentyl]piperidine-3,4,5-triol (above, pH and temperature not specified in the publication); Homo sapiens [Ghisaidoobe 2014]
- 0.02 mM for (2S,3R,4R,5S)-2-(hydroxymethyl)-1-adamantylhexylpiperidine-3,4,5-triol (above, pH and temperature not specified in the publication); Homo sapiens [Ghisaidoobe 2014]
- 0.02 mM for N,N'-(5,5'-[2-(adamantan-1-yl)propane-1,3-diyl]bis-(oxy)bis(pentane-5,1-diyl))-bis(1-deoxynojirimycin) (in vivo inhibition of a cell culture); Mus musculus [Wennekes 2009]
- 0.02 mM for N,N'-(5,5'-[2-(adamantan-1-yl)propane-1,3-diyl]bis-(oxy)bis(pentane-5,1-diyl))-bis(L-ido-1-deoxynojirimycin) (in vivo inhibition of a cell culture); Mus musculus [Wennekes 2009]
- 0.02 mM for N,N'-(5,5'-[adamantan-1,3-diylbis(methylene)]bis(oxy)-bis(pentane-5,1-diyl))-bis(1-deoxynojirimycin) (in vivo inhibition of a cell culture); Mus musculus [Wennekes 2009]
- 0.025 mM for (1S)-N-butyl-1-C-[5-(adamantan-1-yl-methoxy)-pentyl]-1-deoxynojirimycin; Homo sapiens [Wennekes 2008]
- 0.04 mM for N,N'-(5,5'-[2-(adamantan-1-yl)propane-1,3-diyl]bis-(oxy)bis(pentane-5,1-diyl))-bis(1-deoxynojirimycin) (in vitro inhibition of purified enzyme); Mus musculus [Wennekes 2009]
- 0.04 mM for N,N'-(5,5'-[adamantan-1,3-diylbis(methylene)]bis(oxy)-bis(pentane-5,1-diyl))-bis(1-deoxynojirimycin) (in vitro inhibition of purified enzyme); Mus musculus [Wennekes 2009]
- 0.134 mM for N-octyl-4-O-octyl-1,5-dideoxy-1,5-imino-D-glucitol; Homo sapiens [Boucheron 2005]
- 0.164 mM for N-octyl-2-O-octyl-1,5-dideoxy-1,5-imino-D-glucitol; Homo sapiens [Boucheron 2005]
- 0.174 mM for (1R)-1-C-octyl-N-octyl-1,5-dideoxy-1,5-imino-Dglucitol; Homo sapiens [Boucheron 2005]
- 0.609 mM for (1R)-N-butyl-1-C-butyl-1,5-dideoxy-1,5-imino-D-glucitol; Homo sapiens [Boucheron 2005]

Enzyme: EC 2.4.1.80: ceramide glucosyltransferase.

References:
[Paul 1993] Paul, P.; Lutz, T.M.; Osborn, C.; Kyosseva, S.; Elbein, A.D.; Towbin, H.; Radominska, A.; Drake, R.R. Synthesis and characterization of a new class of inhibitors of membrane-associated UDP-glycosyltransferases (1993), J. Biol. Chem., 268, 12933-12938.
[Shah 1973] Shah, S.N. UDP-glucose: ceramide glucosyltransferase of rat brain: an association with smooth microsomes and requirement of an intact membrane for enzyme activity (1973), Arch. Biochem. Biophys., 159, 143-150.
[Shukla 1990] Shukla, G.S.; Radin, N.S. Glucosyceramide synthase of mouse kidney: further characterization with an improved assay method (1990), Arch. Biochem. Biophys., 283, 372-378.
[Matsuo 1992] Matsuo, N.; Nomura, T.; Imokawa, G. A rapid and simple assay method for UDP-glucose:ceramide glucosyltransferase (1992), Biochim. Biophys. Acta, 1116, 97-103.
[Durieux 1990] Durieux, I.; Martel, M.B.; Got, R. Solubilization of UDPglucose-ceramide glucosyltransferase from the Golgi apparatus (1990), Biochim. Biophys. Acta, 1024, 263-266.
[Coste 1985] Coste, H.; Martel, M.B.; Azzar, G.; Got, R. UDPglucose-ceramide glucosyltransferase from porcine submaxillary glands is associated with the Golgi apparatus (1985), Biochim. Biophys. Acta, 814, 1-7.
[Ichikawa 1998] Ichikawa, S.; Hirabayashi, Y. Glucosylceramide synthase and glycosphingolipid synthesis (1998), Trends Cell Biol., 8, 198-202.
[Marks 1999] Marks, D.L.; Wu, K.; Paul, P.; Kamisaka, Y.; Watanabe, R.; Pagano, R.E. Oligomerization and topology of the Golgi membrane protein glucosylceramide synthase (1999), J. Biol. Chem., 274, 451-456.
[Shayman 2000] Shayman, J.A.; Abe, A. Glucosylceramide synthase: assay and properties (2000), Methods Enzymol., 311, 42-49.
[Marks 2001] Marks, D.L.; Dominguez, M.; Wu, K.; Pagano, R.E. Identification of active site residues in glucosylceramide synthase. A nucleotide-binding/catalytic motif conserved with processive beta-glycosyltransferases (2001), J. Biol. Chem., 276, 26492-26498.
[McEachern 2007] McEachern, K.A.; Fung, J.; Komarnitsky, S.; Siegel, C.S.; Chuang, W.L.; Hutto, E.; Shayman, J.A.; Grabowski, G.A.; Aerts, J.M.; Cheng, S.H.; Copeland, D.P.; Marshall, J. A specific and potent inhibitor of glucosylceramide synthase for substrate inhibition therapy of Gaucher disease (2007), Mol. Genet. Metab., 91, 259-267.
[Faugeroux 2006] Faugeroux, V.; Genisson, Y.; Andrieu-Abadie, N.; Colie, S.; Levade, T.; Baltas, M. C-Alkyl 5-membered ring imino sugars as new potent cytotoxic glucosylceramide synthase inhibitors (2006), Org. Biomol. Chem., 4, 4437-4439.
[Boucheron 2005] Boucheron, C.; Desvergnes, V.; Compain, P.; Martin, O.R.; Lavi, A.; Mackeen, M.; Wormald, M.; Dwek, R.; Butters, T.D. Design and synthesis of imino-sugar-based inhibitors of glucosylceramide synthase: the search for new therapeutic agents against Gaucher disease (2005), Tetrahedron, 16, 1747-1756.
[Wennekes 2008] Wennekes, T.; Lang, B.; Leeman, M.; van der Marel, G.A.; Smits, E.; Weber, M.; van Wiltenburg, J.; Wolberg, M.; Aerts, J.M.; Overkleeft, H.S. Large-Scale Synthesis of the Glucosylceramide Synthase Inhibitor N-[5-(Adamantan-1-yl-methoxy)-pentyl]-1-deoxynojirimycin (2008), Org. Process Res. Dev., 12, 414-423.
[Wennekes 2009] Wennekes, T.; van den Berg, R.; Bonger, K.; Donker-Koopman, W.; Ghisaidoobe, A.; van der Marel, G.; Strijland, A.; Aerts, J.; Overkleeft, H. Synthesis and evaluation of dimeric lipophilic iminosugars as inhibitors of glucosylceramide metabolism (2009), Tetrahedron Asymmetry, 20, 836-846.
[Haynes 2012] Haynes, T.A.; Filippov, V.; Filippova, M.; Yang, J.; Zhang, K.; Duerksen-Hughes, P.J. DNA damage induces down-regulation of UDP-glucose ceramide glucosyltransferase, increases ceramide levels and triggers apoptosis in p53-deficient cancer cells (2012), Biochim. Biophys. Acta, 1821, 943-953.
[Ghisaidoobe 2014] Ghisaidoobe, A.T.; van den Berg, R.J.; Butt, S.S.; Strijland, A.; Donker-Koopman, W.E.; Scheij, S.; van den Nieuwendijk, A.M.; Koomen, G.J.; van Loevezijn, A.; Leemhuis, M.; Wennekes, T.; van der Stelt, M.; van der Marel, G.A.; van Boeckel, C.A.; Aerts, J.M.; Overkleeft, H.S. Identification and development of biphenyl substituted iminosugars as improved dual glucosylceramide synthase/neutral glucosylceramidase inhibitors (2014), J. Med. Chem., 57, 9096-9104.
[Niino 2013] Niino, S.; Nakamura, Y.; Hirabayashi, Y.; Nagano-Ito, M.; Ichikawa, S. A small molecule inhibitor of Bcl-2, HA14-1, also inhibits ceramide glucosyltransferase (2013), Biochem. Biophys. Res. Commun., 433, 170-174.
[van den Berg 2015] van den Berg, R.J.; van Rijssel, E.R.; Ferraz, M.J.; Houben, J.; Strijland, A.; Donker-Koopman, W.E.; Wennekes, T.; Bonger, K.M.; Ghisaidoobe, A.B.; Hoogendoorn, S.; van der Marel, G.A.; Codee, J.D.; Overkleeft, H.S.; Aerts, J.M. Synthesis and evaluation of hybrid structures composed of two glucosylceramide synthase inhibitors (2015), ChemMedChem, 10, 2042-2062.